Organism: Staphylococcus haemolyticus (strain JCSC1435)

Member: Uronate isomerase, gene uxaC (SH2648), UniProt Q4L320, EC 5.3.1.12
  D-glucuronate = D-fructuronate [RHEA:13049]
  aldehydo-D-galacturonate = keto-D-tagaturonate [RHEA:27702]
  Evidence for the pathway: by sequence model
Member: Mannonate dehydratase, gene uxuA (SH2647), UniProt Q4L321, EC 4.2.1.8
  D-mannonate = 2-dehydro-3-deoxy-D-gluconate + H2O [RHEA:20097]
  Cofactors: Fe(2+), Mn(2+)
  Function: Catalyzes the dehydration of D-mannonate.
  Evidence for the pathway: by sequence model

Pathway: pentose and glucuronate interconversion (carbohydrate metabolism) in Staphylococcus haemolyticus (strain JCSC1435).
